TET1 (tet methylcytosine dioxygenase 1)
Homo sapiens, OmniPath curated transcription factor targets

Targets, with the resources that list them (4):
- PTEN (phosphatase and tensin homolog): CollecTRI, SIGNOR; PMID 27121319
- ZNF382 (zinc finger protein 382): CollecTRI, SIGNOR; PMID 27708339
- HOXA9 (homeobox A9): CollecTRI, ExTRI, SIGNOR; PMID 23716660, 27708339
- SLIT2 (slit guidance ligand 2): CollecTRI, SIGNOR; PMID 27708339
